Candidate Homo sapiens genes, from OCR of the figure and alias matching: LAMC3, IGF2, LAMC2, SPP1, SRC, ALOX12, FOXO1, SULT2A1, PAK6, PAK1, CYP3A4

Caption: Asterisk (*) represent metabolites changes detected by UPLC-MS in serum of HBx-B experimental animals. Up arrows represent up-regulated DEGs, and down arrows represent down-regulated DEGs.
Paper: HBx-K130M/V131I promotes liver cancer in transgenic mice via AKT/FOXO1 signaling pathway and arachidonic acid metabolism. Amy P Chiu, et al. Mol Cancer Res. 2019 Jul;17(7):1582-1593. PMC6610579, Fig. 3
Pathway figure: Schematic summary of molecular pathways induced by HBx-B genes
